Pathway figure: Pathways of nicotine, NAD, and polyamine metabolism in tobacco
Paper: Genomic Insights into the Evolution of the Nicotine Biosynthesis Pathway in Tobacco. Masataka Kajikawa, et al. Plant Physiol. 2017 Jun;174(2):999-1011. PMC5462024, F1

Caption: Pathways of nicotine, NAD, and polyamine metabolism in tobacco. Each defined enzymatic step is represented by an arrow and enzyme name, whereas undefined single or multiple step processes are represented by broken arrows. Boxes denote enzymes hypothesized to be involved predominantly in the nicotine biosynthesis pathway, whereas enzymes predominantly associated with related primary metabolic pathways are not framed. QS is underlined as it contributes to both nicotine and NAD pathways.
